Relations of Homo sapiens TRUB2 in Comparative Toxicogenomics Database, through Pathway Commons

TRUB2 is affected by 2,3,7,8-tetrachlorodibenzodioxine [PMID 22903824]; Aflatoxin B2 alpha [PMID 30157460]; Lactic Acid [PMID 30851411]; atrazine [PMID 22378314]; chloroacetaldehyde [PMID 25596134]; copper(II) sulfate [PMID 19549813]; doxorubicin [PMID 29803840]; ozone [PMID 35430440]; ribonucleotide; sodium arsenite [PMID 34032870]; sunitinib [PMID 31533062]; tebufenpyrad [PMID 33512557]; testosterone [PMID 33359661]; valproic acid [PMID 19101580, 21427059].